Pathway: pyridoxine 5'-phosphate biosynthesis
Organism: Aromatoleum aromaticum (strain DSM 19018 / LMG 30748 / EbN1) (Azoarcus sp. (strain EbN1))

Class: Cofactor biosynthesis

Sub-pathway: pyridoxine 5'-phosphate from D-erythrose 4-phosphate
Step 3 of 5: Phosphoserine aminotransferase, gene serC (AZOSEA04920), UniProt Q5P7U7, EC 2.6.1.52
  O-phospho-L-serine + 2-oxoglutarate = 3-phosphooxypyruvate + L-glutamate [RHEA:14329]
  4-(phosphooxy)-L-threonine + 2-oxoglutarate = (R)-3-hydroxy-2-oxo-4-phosphooxybutanoate + L-glutamate [RHEA:16573]
  Cofactors: pyridoxal 5'-phosphate
  Location: Cytoplasm
  Evidence for the pathway: by sequence model
Step 4 of 5: 4-hydroxythreonine-4-phosphate dehydrogenase, gene pdxA (AZOSEA05990), UniProt Q5P7J0, EC 1.1.1.262
  4-(phosphooxy)-L-threonine + NAD(+) = 3-amino-2-oxopropyl phosphate + CO2 + NADH [RHEA:32275]
  Cofactors: Zn(2+), Mg(2+), Co(2+)
  Location: Cytoplasm
  Function: Catalyzes the NAD(P)-dependent oxidation of 4-(phosphooxy)-L-threonine (HTP) into 2-amino-3-oxo-4-(phosphooxy)butyric acid which spontaneously decarboxylates to form 3-amino-2-oxopropyl phosphate (AHAP).
  Evidence for the pathway: by sequence model
Step 5 of 5: Pyridoxine 5'-phosphate synthase, gene pdxJ (AZOSEA31560), UniProt Q5P083, EC 2.6.99.2
  3-amino-2-oxopropyl phosphate + 1-deoxy-D-xylulose 5-phosphate = pyridoxine 5'-phosphate + phosphate + 2 H2O + H(+) [RHEA:15265]
  Location: Cytoplasm
  Function: Catalyzes the complicated ring closure reaction between the two acyclic compounds 1-deoxy-D-xylulose-5-phosphate (DXP) and 3-amino-2-oxopropyl phosphate (1-amino-acetone-3-phosphate or AAP) to form pyridoxine 5'-phosphate (PNP) and inorganic phosphate.
  Evidence for the pathway: by sequence model
